SUCLG2: pathway-derived functional interactions
Reactome functional interaction network. Organism: Homo sapiens.

- SUCLG2 is functionally linked, without direction, to [same complex, shared input] CLPP, CLPX.
- SUCLG2 is functionally linked, without direction, to [same complex] SUCLG1.